# Dehydrogenase/reductase SDR family member 9 (gene DHRS9, UniProt Q8HYR6, BMDBP01019)

Organism: Bos taurus
Type: enzyme
EC: 1.1.1.209, 1.1.1.53, 1.1.1.105
General function: Lipid transport and metabolism
Specific function: 3-alpha-hydroxysteroid dehydrogenase that converts 3-alpha-tetrahydroprogesterone (allopregnanolone) to dihydroxyprogesterone and 3-alpha-androstanediol to dihydroxyprogesterone. May play a role in the biosynthesis of retinoic acid from retinaldehyde, but seems to have low activity with retinoids. Can utilize both NADH and NADPH (By similarity).

## Pathways
Retinol Metabolism (SMP0087260)

## Associated metabolites
NADP; NAD